CYP4F22 (Homo sapiens): relations recorded in Comparative Toxicogenomics Database

CYP4F22 is affected by 17beta-estradiol [PMID 31614463]; 2,3,7,8-tetrachlorodibenzodioxine [PMID 22298810, 23152189]; 4,4'-sulfonyldiphenol [PMID 31601247]; 5-aza-2'-deoxycytidine [PMID 23300844]; Arsenic [PMID 32525701]; Lactic Acid [PMID 30851411]; N,N-diethyl-m-toluamide [PMID 27091632]; S-(1,2-dichlorovinyl)-L-cysteine [PMID 35811015]; afimoxifene [PMID 21233418]; aflatoxin B1 [PMID 27153756]; beauvericin [PMID 32407736]; benzo[a]pyrene [PMID 27901495]; butanal [PMID 26079696]; calcitriol [PMID 26485663]; cisplatin [PMID 23300844]; cyclosporin A [PMID 20106945, 27989131]; enniatin [PMID 32407736]; estrogen [PMID 21233418]; ethylparaben [PMID 37690743]; fipronil [PMID 27091632]; fulvestrant [PMID 31601247]; lipopolysaccharide [PMID 35811015]; obeticholic acid [PMID 27939613]; paracetamol [PMID 29067470]; pentanal [PMID 26079696].
CYP4F22 is affected by sodium arsenite [PMID 25879800].